Reactions recorded in ECMDB (Escherichia coli K-12 MG1655)

GDP-cobinamide + alpha-ribazole => Cob(I)alamin + Guanosine monophosphate (PMID 22102590)
Nicotinamide ribotide + Dimethylbenzimidazole => Nicotinic acid + N1-(5-Phospho-a-D-ribosyl)-5,6-dimethylbenzimidazole (PMID 22102590)
ATP or GTP + Adenosyl cobinamide => adenosylcobinamide phosphate + ADP or GDP (PMID 22102590)
Guanosine triphosphate + adenosylcobinamide phosphate => Pyrophosphate + Adenosylcobinamide-GDP (PMID 22102590)
Adenosine triphosphate + Water + Cu(+)(In) => ADP + Inorganic phosphate + Cu(+)(Out) (PMID 22102590)
Nucleoside 2',3'-cyclic phosphate + Water => nucleoside 3'-phosphate (PMID 22102590)
A 3'-ribonucleotide + Water => a ribonucleoside + Inorganic phosphate (PMID 22102590)
Adenosine triphosphate + Shikimic acid <=> ADP + Hydrogen ion + Shikimate 3-phosphate (R02412; PMID 22102590, 21988831)
Tetrahydrocurcumin + 2 NADP => curcumin + 2 NADPH (PMID 22102590)
Cyanate + Carbonic acid + 2 Hydrogen ion => Ammonia + 2 Carbon dioxide (PMID 22102590)
Adenosine diphosphate ribose + Water <=> Adenosine monophosphate + 2 Hydrogen ion + D-Ribose-5-phosphate (R01054; PMID 22102590, 21988831)
Adenosine triphosphate + Water + sulfate(Out) => ADP + Inorganic phosphate + sulfate(In) (PMID 22102590)
Adenosine triphosphate + Adenosine phosphosulfate => ADP + Phosphoadenosine phosphosulfate (PMID 22102590)
Adenosine triphosphate + Sulfate => Pyrophosphate + Adenosine phosphosulfate (PMID 22102590)
Acetyl-CoA + L-Serine => CoA + O-Acetylserine (PMID 22102590)
S-adenosyl-L-methionine + Uroporphyrinogen III => S-Adenosylhomocysteine + Precorrin-1 (PMID 22102590)
S-adenosyl-L-methionine + Precorrin-1 => S-Adenosylhomocysteine + Precorrin-2 (PMID 22102590)
Precorrin-2 + NAD => Sirohydrochlorin + NADH (PMID 22102590)
Siroheme + 2 Hydrogen ion => Sirohydrochlorin + Iron (PMID 22102590)
branching glycogen + Phosphate => Glucose 1-phosphate (PMID 21988831)
Adenosine 3',5'-diphosphate + Sulfite + thioredoxin disulfide => Phosphoadenosine phosphosulfate + thioredoxin (PMID 22102590)
Hydrogen sulfide + 3 NADP + 3 Water => Sulfite + 3 NADPH (PMID 22102590)
O-Acetylserine + Hydrogen sulfide => L-Cysteine + Acetic acid (PMID 22102590)
3-chloro-D-alanine + Thioglycolate => S-Carboxymethyl-L-cysteine + Chloride (PMID 22102590)
Adenosine 3',5'-diphosphate + Water => Adenosine monophosphate + Inorganic phosphate (PMID 22102590)
A D-amino acid + Water + acceptor => a 2-oxo acid + Ammonia + reduced acceptor (PMID 22102590)
L-Aspartate-semialdehyde + Pyruvic acid => (S)-2,3-dihydrodipicolinate + 2 Water (PMID 22102590)
Succinyl-CoA + (S)-2,3,4,5-tetrahydropyridine-2,6-dicarboxylate + Water => CoA + N-Succinyl-2-amino-6-ketopimelate (PMID 22102590)
N-succinyl-L-2,6-diaminoheptanedioate + Water => Succinic acid + Diaminopimelic acid (PMID 22102590)
Diaminopimelic acid => Meso-2,6-Diaminoheptanedioate (PMID 22102590)
Adenosine triphosphate + Water => ADP + Inorganic phosphate (PMID 22102590)
Meso-2,6-Diaminoheptanedioate => L-Lysine + Carbon dioxide (PMID 22102590)
L-Glutamate => gamma-Aminobutyric acid + Carbon dioxide (PMID 22102590)
S-adenosyl-L-methionine + DNA => S-Adenosylhomocysteine + DNA containing 5-methylcytosine (PMID 22102590)
Uroporphyrinogen III => Coproporphyrinogen III + 4 Carbon dioxide (PMID 22102590)
D-Cysteine + Water => Hydrogen sulfide + Ammonia + Pyruvic acid (PMID 22102590)
Adenosine triphosphate + 2 D-Alanine => ADP + Inorganic phosphate + D-Alanyl-D-alanine (PMID 22102590)
Formyl-L-methionyl peptide + Water => Formic acid + methionyl peptide (PMID 22102590)
2-deoxy-alpha-D-ribose 1-phosphate => Deoxyribose 5-phosphate (PMID 22102590)
Deoxyribose 5-phosphate => D-Glyceraldehyde 3-phosphate + Acetaldehyde (PMID 22102590)
Purine nucleoside + Inorganic phosphate => Purine + Ribose-1-phosphate (PMID 22102590)
2-Dehydro-3-deoxy-D-galactonate 6-phosphate => Pyruvic acid + D-Glyceraldehyde 3-phosphate (PMID 22102590)
Galactonic acid => 2-Dehydro-3-deoxy-D-galactonate + Water (PMID 22102590)
Adenosine triphosphate + 2-Dehydro-3-deoxy-D-galactonate => ADP + 2-Dehydro-3-deoxy-D-galactonate 6-phosphate (PMID 22102590)
dGTP + Water => Deoxyguanosine + Triphosphate (PMID 22102590)
Phosphoenolpyruvic acid + protein L-histidine => Pyruvic acid + protein N(pi)-phospho-L-histidine (PMID 22102590)
L-Aspartate-semialdehyde + Inorganic phosphate + NADP => L-4-aspartyl phosphate + NADPH (PMID 22102590)
L-Glutamate + Water + NADP => Oxoglutaric acid + Ammonia + NADPH (PMID 22102590)
D-Glucose + Ubiquinone-10 => Gluconolactone + Ubiquinol-1 (PMID 22102590)
2-amino-4-hydroxy-6-hydroxymethyl-7,8-dihydropteridine diphosphate + p-Aminobenzoic acid => Pyrophosphate + 7,8-Dihydropteroic acid (PMID 22102590)
Succinic acid + acceptor => Fumaric acid + reduced acceptor (PMID 22102590)
Succinic acid + acceptor => Fumaric acid + reduced acceptor (PMID 22102590)
2-Dehydro-D-gluconate + NADP => 2,5-didehydro-D-gluconate + NADPH (PMID 22102590)
Protein N(6)-(dihydrolipoyl)lysine + NAD => protein N(6)-(lipoyl)lysine + NADH (PMID 22102590)
3-Dehydro-L-gulonate + NAD(P)(+) => (4R,5S)-4,5,6-trihydroxy-2,3-dioxohexanoate + NAD(P)H (PMID 22102590)
Cis-4-Carboxymethylenebut-2-en-4-olide + Water => 4-Oxohex-2-enedioate (PMID 22102590)
S-adenosyl-L-methionine + DNA adenine => S-Adenosylhomocysteine + DNA 6-methylaminopurine (PMID 22102590)
Dimethyl sulfide + Menaquinone + Water => Dimethyl sulfoxide + Menaquinol 6 (PMID 22102590)
L-Aspartic acid + Carbamoylphosphate <=> Ureidosuccinic acid + Hydrogen ion + Phosphate (R01397; PMID 21988831)
NAD + (deoxyribonucleotide)(n) + (deoxyribonucleotide)(m) => Adenosine monophosphate + NMN + (deoxyribonucleotide)(n+m) (PMID 22102590)